An enzyme

[Reactions in KEGG]
  Rhazimol + NADP+ <=> Rhazimal + NADPH + H+ (R13377)

[Pathways]
  Indole alkaloid biosynthesis (map00901)
  Biosynthesis of secondary metabolites (map01110)

The enzyme described above: rhazimal reductase
EC 1.1.1.440
Also called: AsRHR

[Orthologs]
  rhazimal reductase (RHR, K27860)
